A compound

## Properties
* Formula: C17H18N2OS
* Exact mass: 298.1140
* Mol weight: 298.40

## Classification
* Anatomical Therapeutic Chemical (ATC) classification > A ALIMENTARY TRACT AND METABOLISM > A03 DRUGS FOR FUNCTIONAL GASTROINTESTINAL DISORDERS > A03A DRUGS FOR FUNCTIONAL GASTROINTESTINAL DISORDERS > A03AC Synthetic antispasmodics, amides with tertiary amines > A03AC02 Dimethylaminopropionylphenothiazine

Name of this compound: 10-(beta-Dimethylaminopropionyl)phenothiazine
KEGG compound C17619

## Comment
* ATC code: A03AC02

## Cross-references
* CAS: 63834-04-8
* PubChem: 96023963
* ChEBI: 81224
* J-GLOBAL: J117.366I
